Fluspirilene
Bos taurus, Comparative Toxicogenomics Database, MeSH D005484

Effects on cell and tissue processes:
- Fluspirilene inhibits the reaction [Potassium results in increased catecholamine secretion], in Adrenal Medulla, Chromaffin Cells, Cells, Cultured (PMID 9151946)
